Myostatin and its Regulation: A Comprehensive Review of Myostatin Inhibiting Strategies
Myostatin and its Regulation: A Comprehensive Review of Myostatin Inhibiting Strategies. Mohammad Hassan Baig, et al. Front Physiol. 2022;13:876078. PMC9259834, F1

Smad and non-Smad mediated signaling pathway of MSTN. MSTN binds to the ACVRIIB and ALK4/5 complex resulting in successive phosphorylation of Smad2/3, leading to its binding with Smad4 and translocation of the complex to the nucleus. Non-Smad signaling, on the other hand, tends to suppress the AKT intracellular signaling pathways. Both Smad and non-Smad mediated signaling cause gene transcriptional alterations in the nucleus, as well as activation of muscle atrophy marker genes (MuRF1 and Atrogin1), resulting in muscle loss. Extracellularly, MSTN pathway inhibitors can bind MSTN directly or bind its receptor complex to prevent MSTN from interacting with its receptor complex and triggering downstream signals.

Candidate Homo sapiens genes, from OCR of the figure and alias matching: MTOR, SMAD4, SMAD2, FST, HLA-DRB1, DCN, SMAD3, MSTN
